Starch metabolism

Organism: Cryptosporidium parvum Iowa II
Source: Library of Apicomplexan Metabolic Pathways (LAMP)

Enzymes:
- UDP-glucose 6-dehydrogenase; EC Number: 1.1.1.22; Gene id: cgd8_920
- Phosphorylase; EC Number: 2.4.1.1; Gene id: cgd6_2450
- Starch synthase; EC Number: 2.4.1.11; Gene id: cgd5_3140
- Bifunctional trehalose-6-phosphate synthase/trehalose phosphatase; EC Number: 2.4.1.15; 3.1.3.12; Gene id: cgd8_4940
- 1,4-alpha-glucan branching enzyme; EC Number: 2.4.1.18; Gene id: cgd4_2100
- 1,4-alpha-glucan branching enzyme; EC Number: 2.4.1.18; Gene id: cgd6_3280
- 1,4-alpha-glucan branching enzyme; EC Number: 2.4.1.18; Gene id: cgd6_3750
- Bifunctional 4-alpha-glucanotransferase/amylo-alpha-1,6-glucosidase; EC Number: 2.4.1.25; 3.2.1.33; Gene id: cgd6_880
- Hexokinase; EC Number: 2.7.1.1; Gene id: cgd6_3800
- UTP-glucose-1-phosphate uridylyltransferase; EC Number: 2.7.7.9; Gene id: cgd4_810
- UTP-glucose-1-phosphate uridylyltransferase; EC Number: 2.7.7.9; Gene id: cgd7_1830
- UDP-glucuronate decarboxylase; EC Number: 4.1.1.35; Gene id: cgd2_1900
- UDP-glucose 4-epimerase; EC Number: 5.1.3.2; Gene id: cgd4_2600
- Glucose-6-phosphate isomerase; EC Number: 5.3.1.9; Gene id: cgd2_3200
- Phosphoglucomutase; EC Number: 5.4.2.2; Gene id: cgd2_3260
- Phosphoglucomutase; EC Number: 5.4.2.2; Gene id: cgd2_3270

The pathway of starch metabolism is a metabolic capability which is present in Coccidia including Cryptosporidia and absent in Plasmodium and Piroplasma species. The Coccidian parasites such as Toxoplasma gondii and Neospora caninum also possess a branch of galactose metabolism, which is absent in Cryptosporidia. Therefore, the starch and galactose metabolism pathway of T. gondii is shortened to starch metabolism for Cryptosporidium species.
Coccidia parasites including Cryptosporidium species can store energy in the form of polysaccharides. Unlike Plasmodium, these parasites can store carbohydrates in polysaccharide granules. This can be due to the differences in life cycle stages when compared to other apicomplexans and the stress they undergo during sporozoite stage in the external environment. The bradyzoite and sporozoite forms of Coccidians T. gondii and Eimeria tenella store carbohydrates in the form of ‘floridean starch’, a variant of amylopectin which has only been found in red algae previously. It has also been shown that T. gondii and E. tenella prefers UDP-glucose than ADP-glucose as substrate [1, 2]. The gene for bifunctional trehalose phosphate synthase/trehalose phosphatase enzyme was predicted on all Coccidia species and its expression was experimentally confirmed in Cryptosporidium parvum oocysts. It is also suggested as a novel drug target as it is absent in animals [3]. Analysis of the Cryptosporidium genomes also shows that they possess the genes for the enzymes UDP-glucose 6-dehydrogenase and UDP-glucuronate decarboxylase and it is suggestive of their ability to produce UDP-xylose.

Sources and fates of metabolites:
- substrate alpha-D-Glucose-6P, from Glycolysis
- product alpha-D-Glucose, used in Glycolysis
- substrate alpha-D-Glucose-1P, from Glycolysis
- product beta-D-Fructose, used in Mannose and fructose metabolism
- substrate beta-D-Fructose-6P, from Glycolysis
- product Trehalose, used in ?
- substrate Maltose, from Host?
- product UDP-D-Xylose, used in ?
